MNXR106097: Resistance-Nodulation-Cell Division (RND)

Reaction: hydrogencarbonate [side 1] + thromboxane B2 [side 2] + glutathione [side 1] = hydrogencarbonate [side 2] + thromboxane B2 [side 1] + glutathione [side 2]
Mass and charge balanced. Transport between compartments.
Compounds:
- hydrogencarbonate (MNXM1094693; chebi:17544), CHO3, charge -1, SMILES [H]OC(=O)[O-]
- thromboxane B2 (MNXM1104004; chebi:90696), C20H33O6, charge -1, SMILES CCCCC[C@H](O)/C=C/[C@H]1OC(O)C[C@H](O)[C@@H]1C/C=C\CCCC(=O)[O-]
- glutathione (MNXM490899; chebi:57925), C10H16N3O6S, charge -1, SMILES [NH3+][C@@H](CCC(=O)N[C@@H](CS)C(=O)NCC(=O)[O-])C(=O)[O-]
EC numbers: 2.A.60.1.5

The same reaction in each source database:
- BiGG r2200 (Resistance-Nodulation-Cell Division (RND)): Reduced glutathione [extracellular] + Bicarbonate [extracellular] + Thromboxane-b2 [cytosol] = Reduced glutathione [cytosol] + Bicarbonate [cytosol] + Thromboxane-b2 [extracellular]
- VMH r2200: Bicarbonate [cytosol] + Reduced glutathione [cytosol] + thromboxane-b2 [extracellular] => Bicarbonate [extracellular] + Reduced glutathione [extracellular] + thromboxane-b2 [cytosol]
